# Channels;Voltage_gated_ion_channels;cycliNucleotideRegulatedChannels
Organism: Homo sapiens
Source: Almen2009, classes

Members (9):
CNGA1, CNGA2, CNGA4, CNGB1, CNGB3, HCN1, HCN2, HCN3, HCN4